Reaction: PMF [side 1] + xylogalacturonan [side 1] = PMF [side 2] + xylogalacturonan [side 2]
Mass and charge balanced. Transport between compartments.
Compounds:
- PMF (MNXM01; mnx:PMF), H, charge 1, SMILES [H+]
- xylogalacturonan (MNXM732723; seedM:cpd28726)

The same reaction in each source database:
- ModelSEED: H+ [outside] + xylogalacturonan [outside] = H+ [inside] + xylogalacturonan [inside]

Names: TRANS-RXNAVI-26524.ce.brachyexp.CPD-10235_CPD-10235

Source identifiers: ModelSEED rxn29553
MetaNetX MNXR178840
